Model depicting signaling involved in P
Prevention of Surface-Associated Calcium Phosphate by the Pseudomonas syringae Two-Component System CvsSR. Maxwell R. Fishman, et al. J Bacteriol. 2019 Apr 1;201(7):e00584-18. PMC6416903, F10

Model depicting signaling involved in P. syringae pv. tomato-mediated prevention of calcium phosphate precipitation through a CvsSR-mediated pathway when glucose is not present or through glucose dehydrogenase (GCD) and PQQ when glucose is present.
